Pathway figure: Weipiling decoction alleviates N-methyl-N-nitro-N′-nitrosoguanidine-induced gastric precancerous lesions via NFKB signalling pathway inhibition
Paper: Weipiling decoction alleviates N-methyl-N-nitro-N′-nitrosoguanidine-induced gastric precancerous lesions via NF-κB signalling pathway inhibition. Penghui Yang, et al. Chin Med. 2022;17:104. PMC9463785, F3
Candidate Homo sapiens genes, from OCR of the figure and alias matching: FASN, BAX, MPO, FOS, IFNG, TOP1, GSR, GRP, MAPK1, TOP2A, MMP2, PIK3CA, ICAM1, MYC, PTEN, INSR, NFKB1, SRC, GNA11, BCL2, RELA, CREBBP, YAP1, GAST, CAT, SST, RHOA, CXCL1, CFTR, ALDH2, MMP3, ABCC2, TGFBR2, CTSD, COL1A1, HLA-G, PPARG, SPR, CCL2, TYMS, CDK2, MMP13, GSTM1, AR, SLC2A1, TLR2, IL2, ABCB1, CTSO, ESR2, ESR1, CYP1A1, TNF, CDKN1A, CDK1, CD36, CCKBR, IL10, RAC1, IL18, EP300, GPC3, PARP1, PIR, PLAU, CYP3A4, JUN, F3, RPS27A, CXCR4, CTNNB1, SOD2, NOS2, GHSR, EGR1, TP53, IGF1, MTOR, SIRT1, LEP, EGFR, CYP2E1, CTSB, VEGFA, NTS, PPARD, FER

Caption: Herb-compound-target (H-C-T) and target-pathway (T-P) network analysis. A The H-C-T and B T-P networks were built using Cytoscape software
